Regulon: CueR regulon
Organism: Ralstonia solanacearum GMI1000
Source: RegPrecise 3
Regulator type: Transcription factor
Regulation mode: activator (repressor)
Size: 3 genes in 2 operons
Method: comparative genomics reconstruction; positions are relative to the first gene's start codon
Biological process: Copper resistance
Effector: Copper ion, (Cu+)
Regulator family: MerR
Regulator locus tag: RS02622
Regulog: CueR - Ralstonia

Regulated operons:
- copZ. Site: CGTTTCCCATGGTGGGAAGGT at -69 (score 4.9). Genes: copZ (RS02624): Copper chaperone.
- copA-cueR. Site: ACCTTCCTAATATGGGAAGGT at -61 (score 5.3). Genes: copA (RS02623): Copper-translocating P-type ATPase (EC 3.6.3.4); cueR (RS02622): Copper-responsive transcriptional regulator, MerR family.
